Mex3d (MGI:MGI:2681847)
Organism: Mus musculus
Type: Gene Ontology causal activity model

Annotated activities:
- Mex3d has mRNA 3'-UTR binding [sequence orthology: GO_REF:0000008]
- Mex3d acts causally upstream of or within RNA destabilization [sequence orthology: GO_REF:0000008]
- Mex3d acts causally upstream of or within mRNA catabolic process [sequence orthology: GO_REF:0000008]
Other statements:
- Mex3d (located in nucleus) [sequence orthology: GO_REF:0000008]